Proposed model for Cry toxin action
Bacillus thuringiensis. Mohamed A Ibrahim, et al. Bioeng Bugs. 2010 Jan-Feb;1(1):31-50. PMC3035146, Figure 7

Proposed model for Cry toxin action. The univalent binding of Cry toxin monomer to BT-R initiates the progression of cell death by transmitting a death signal into the cell. A signal transduction pathway, involving G protein (Gα) adenylyl cyclase (AC) and protein kinase A (PKA), is activated. Activation of the signaling pathway mediates exocytosis of the BT-R receptor from intracellular vesicles to the cell membrane. The resulting enhanced display of BT-R on the cell surface facilitates recruitment of additional toxin molecules which, in turn, amplifies the original signal in a cascade-like fashion. The signaling kinase PKA modifies downstream molecules that promote the biochemical activities that destroy the cell. Toxin oligomers incorporated into the plasma membrane of living cells do not form lytic pores and are not toxic.
